Reaction catalysed:
- a protopanaxatriol-type ginsenoside with two glycosyl residues at position 6 + 2 H2O = a protopanaxatriol-type ginsenoside with no glycosidic modification at position 6 + D-glucopyranose + a monosaccharide
Rhea reactions: (20S)-ginsenoside Re + H2O = (20S)-ginsenoside Rg1 + L-rhamnopyranose (RHEA:40763); (20S)-ginsenoside R1 + H2O = (20S)-ginsenoside Rg1 + D-xylose (RHEA:40767); (20S)-ginsenoside Rg1 + H2O = (20S)-ginsenoside F1 + D-glucose (RHEA:40771)

This is EC 3.2.1.194, ginsenosidase type IV.
Class: Hydrolases (EC 3.-.-.-) > Glycosylases (EC 3.2.-.-) > Glycosidases, i.e. enzymes hydrolyzing O- and S-glycosyl compounds (EC 3.2.1.-)
Comments:
- Ginsenosidase type IV catalyzes the sequential hydrolysis of the 6-O-beta-D-(1->2)-glycosidic bond or the 6-O-alpha-D-(1->2)-glycosidic bond in protopanaxatriol-type ginsenosides with a disacchride attached to the C6 position, followed by the hydrolysis of the remaining 6-O-beta-D-glycosidic bond (e.g. ginsenoside Re -> ginsenoside Rg1 -> ginsenoside F1).
